Curated chemical-gene interactions, Comparative Toxicogenomics Database
Organism: Homo sapiens

Interactions in context:
- [entecavir co-treated with the compound] results in decreased expression of NLRP3 protein (PMID 37544346)

Compound: fuzheng huayu (MeSH C532829)
